Organism: Burkholderia orbicola (strain AU 1054)

Sub-pathway: oxaloacetate from (S)-malate (quinone route)
Step 1 of 1: Probable malate:quinone oxidoreductase, gene mqo (Bcen_4992), UniProt Q1BKI8, EC 1.1.5.4
  (S)-malate + a quinone = a quinol + oxaloacetate [RHEA:46012]
  Cofactors: FAD
  Evidence for the pathway: by sequence model

Sub-pathway: succinate from succinyl-CoA (ligase route)
Step 1 of 1: Succinate--CoA ligase [ADP-forming] subunit beta, gene sucC (Bcen_2038), UniProt Q1BTW6, EC 6.2.1.5
  succinyl-CoA + ADP + phosphate => succinate + ATP + CoA [RHEA:17661]
  succinyl-CoA + GDP + phosphate => GTP + succinate + CoA [RHEA:22120]
  Cofactors: Mg(2+)
  Evidence for the pathway: by sequence model

Pathway: tricarboxylic acid cycle (carbohydrate metabolism) in Burkholderia orbicola (strain AU 1054).
